Sulfafurazole
KEGG drug group DG00598
Also called: Sulfisoxazole

[Class]
- Antibacterial
- DG01787  Sulfonamide antibacterial
- DG01784  Short-acting sulfonamide

[Members]
- D00450  Sulfisoxazole (JP19/USP); Sulfafurazole (INN)
- D05956  Sulfisoxazole acetyl (USP); Acetylsulfisoxazole (JAN)
- D05957  Sulfisoxazole diolamine (USAN)

[Comment]
- ATC code: J01EB05 S01AB02
